Pathway figure: Downregulation of TLR signaling
Paper: Role of TLRs as signaling cascades to combat infectious diseases: a review. Md. Salauddin, et al. Cell Mol Life Sci. 2025 Dec;82(1). PMC11923325, F5
Automatic matches of the figure's words to Homo sapiens gene names (unchecked): SOCS1, TRAF6, IRAK1, ST2, SIGIRR, IRAK4, CD14, TLR4, TIRAP, MYD88

Caption: Downregulation of TLR signaling. Several cellular factors generated by the TLRs stimulation downregulate the TLRs signaling pathways. Interleukin-1 receptor (IL-1R)-associated kinase M, or IRAK-M, prevents the IRAK1-IRAK4 complex from separating from the receptor. It is likely that SOCS1 (suppressor of cytokine signaling 1) binds to IRAK1 and prevents it from functioning. Myeloid differentiation primary-response protein 88 (MyD88s) prevents IRAK4 from attaching itself to MyD88. It has also been demonstrated that SIGIRR (single immunoglobulin IL-1R-related molecule) and ST2, TIR (Toll/IL-1R)-domain-containing receptors, adversely affect TLR signaling. TRAF6, tumor-necrosis-factor-receptor-associated factor 6; IKK, IκB kinase; NF-κB, nuclear factor-κB; TIRAP, TIR-domain containing adaptor protein; IκB, inhibitor of NF-κB
